A glycan

Properties
- Mass: 794.7 (Cer)
- Composition: (Gal)3 (Glc)1 (LFuc)1 (Cer)1

Classification
- Lipids > SP  Sphingolipids > SP05 Neutral glycosphingolipids > SP0502 Galalpha1-4Galbeta1-4Glc- (Globo series)

The glycan described above: (Gal)3 (Glc)1 (LFuc)1 (Cer)1
KEGG glycan G01952

Cross-references
- CCSD
- GlyTouCan: G61366AT
- LIPIDMAPS: LMSP0502AU00
- JCGGDB: JCGG-STR021063
- LipidBank: GSG1357
